MNXR159378: 2-lysophosphatidylethanolamine O-acyl transferase (16:1(9Z)/14:0)

Reaction: Phosphatidylethanolamine(16:1(9Z)/14:0) (MNXM1093855) + CoA (MNXM727276) = tetradecanoyl-CoA (MNXM1104283) + a 1-acyl-sn-glycero-3-phosphoethanolamine (n-C16:1) (MNXM6601)
Not balanced or not checked.

The same reaction in each source database:
- BiGG LPEAT_HDE_MYRS_sn2_c (2-lysophosphatidylethanolamine O-acyl transferase (16:1(9Z)/14:0)): Coenzyme A + Phosphatidylethanolamine(16:1(9Z)/14:0) = Tetradecanoyl-CoA (n-C14:0CoA) + 1-Acyl-sn-glycero-3-phosphoethanolamine (n-C16:1)
